KRT8P3 (Homo sapiens): relations recorded in Comparative Toxicogenomics Database

KRT8P3 is affected by aristolochic acid A [PMID 33212167]; benzo[a]pyrene [PMID 32234424].